MNXR152604: 3-Hydroxyacyl ACP:CoA Transacylase

Reaction: (R)-Hydroxydecanoyl-CoA (MNXM4928) + ACP (MNXM740696) = CoA (MNXM727276) + (R)-3-Hydroxydecanoyl-[acyl-carrier protein] (MNXM728731)
Not balanced or not checked.
Compounds:
- (R)-Hydroxydecanoyl-CoA (MNXM4928; biggM:R_3hdcoa)
- ACP (MNXM740696; seedM:cpd11493)
- CoA (MNXM727276; chebi:57287), C21H32N7O16P3S, charge -4, SMILES CC(C)(COP(=O)([O-])OP(=O)([O-])OC[C@H]1O[C@@H](N2C=NC3=C2N=CN=C3N)[C@H](O)[C@@H]1OP(=O)([O-])[O-])[C@@H](O)C(=O)NCCC(=O)NCCS
- (R)-3-Hydroxydecanoyl-[acyl-carrier protein] (MNXM728731; seedM:cpd11482)

The same reaction in each source database:
- ModelSEED rxn12752 (3-Hydroxyacyl ACP:CoA Transacylase; 3HAACOAT100): CoA + (R)-3-Hydroxydecanoyl-[acyl-carrier protein] = ACP + (R)-Hydroxydecanoyl-CoA
